Glucocorticoid-induced osteonecrosis
KEGG disease H01709
Category: Musculoskeletal disease

Glucocorticoid-induced osteonecrosis is a common and severe adverse event. Glucocorticoid use is one of the most important causes of osteonecrosis. In patients receiving long-term therapy, glucocorticoids induce fractures in 30 to 50% and osteonecrosis in 9 to 40%. The pathogenesis of glucocorticoid-induced osteonecrosis is not fully understood but postulated mechanisms include hyperlipidemia, fat emboli and intravascular coagulation that reduce the supply of blood to the bones. Since not all patients who are treated with steroids develop osteonecrosis, the presence of additional risk factors or individual variation of glucocorticoids sensitivity has been suggested. The risks of this disease include advancing age, prolonged duration of treatment, increased daily dosage and cumulative dose, low body mass index, underlying disease, and polymorphisms in the glucocorticoid receptor. Bisphosphonates are first-line options for glucocorticoid-induced osteoporosis and may also be useful in glucocorticoid-induced osteonecrosis. It has been indicated that bisphosphonates may rapidly reduce pain, and delay joint collapse in patients with osteonecrosis.

## Drugs
- Alendronate sodium
- Risedronate sodium
- Sodium risedronate hydrate
- Risedronate sodium monohydrate
- Zoledronic acid

## Classification
- Human diseases in ICD-11 classification > 15 Diseases of the musculoskeletal system or connective tissue > Osteopathies or chondropathies > FB81  Osteonecrosis

## Comment
- See also H01529 Avascular necrosis of femoral head.

## Cross-references
- ICD-11: FB81.2
- MeSH: D005271

## References
- Weinstein RS. Clinical practice. Glucocorticoid-induced bone disease. N Engl J Med 365:62-70 (2011) doi:10.1056/NEJMcp1012926
- Weinstein RS. Glucocorticoid-induced osteonecrosis. Endocrine 41:183-90 (2012) doi:10.1007/s12020-011-9580-0
- Gong LL et al. Genetic risk factors for glucocorticoid-induced osteonecrosis: a meta-analysis. Steroids 78:401-8 (2013) doi:10.1016/j.steroids.2013.01.004
- Weinstein RS. Glucocorticoid-induced osteoporosis and osteonecrosis. Endocrinol Metab Clin North Am 41:595-611 (2012) PMID:22877431 [drug]
